Organism: Homo sapiens
Source: TRRUST v2
Content: regulatory links found by sentence-based text mining and checked by hand

Activated targets (2):
- CDKN1A (cyclin dependent kinase inhibitor 1A): PMID 21377781
- CDKN1B (cyclin dependent kinase inhibitor 1B): PMID 21377781

Repressed targets (1):
- CCND1 (cyclin D1): PMID 21377781

Targets, direction not stated (2):
- NFKB1 (nuclear factor kappa B subunit 1): PMID 18752053
- RELA (RELA proto-oncogene, NF-kB subunit): PMID 18752053

Transcription factor: FHL2 (four and a half LIM domains 2)
